EC 1.1.1.334, methylecgonone reductase (SABIO-RK enzyme)
Other names: ecgonine methyl ester:NADP+ oxidoreductase
Class: Oxidoreductases > Acting on the CH-OH group of donors > With NAD(+) or NADP(+) as acceptor

Reactions measured:
- H+ + NADPH + Ecgonone methyl ester <-> NADP+ + Ecgonine methyl ester